Organism: Gallus gallus

Steps (the source gives no order):

Step 1. TLR2-1 : TLR1-2 heterodimer binds to its ligand
Higuchi et al. (2008) and Keestra et al. (2007) demonstrated that chTLR2 subfamily members distinguish between their ligands by combinational events and combined expression of chTLR2 and chTLR1 isoforms is needed for TLR receptor function. Both groups studied the chTLR2 signaling by NF-kB reporter assay using human cells (HEK293 or HeLa 57A) transfected with chTLRs 1 or 2. Keestra et al. (2007) reported that only TLR2 type 2 was able to form functional heterodimer with TLR16 (TLR1 type 1). In contrast, Higuchi et al. (2008) showed on HEK293 cells that both isoforms of chTLR2 form functional TLR2 complexes with chTLR1 type 1 or 2.
Based on the data of those studies:
chTLR1 type 2 with either chTLR2 type 1 or 2 formed cooperative sensors of peptidoglycan (PGN), diacylated bacterial lypoproteins (BLP), macrophage-activating lipopeptide 2 kDa (Malp-2) and triacylated BLP
the combination of chTLR2-1 and chTLR1-1 recognized triacylated BLP and synthetic triacylated lipopeptide - Pam3.
chTLR2 -2 combined with chTLR1-1(TLR16) cooperatively responded to both diacylated and triacylated bacterial lypoproteins.
Inputs: Ligand recognized by chicken TLR2-1 : TLR1-2 heterodimer [extracellular region] + TLR2-1 : TLR1-2 heteroodimer [plasma membrane]
Outputs: chicken TLR2-1 :TLR1-2 bound to its ligand [plasma membrane]
Where:
  Ligand recognized by chicken TLR2-1 : TLR1-2 heterodimer = any of Diacyl lipopeptide, PGN, Triacyl lipopeptide
  PGN = peptidoglycan
  TLR2-1 : TLR1-2 heteroodimer = complex of TLR1-2 (TLR1Lb), TLR2-1
  chicken TLR2-1 :TLR1-2 bound to its ligand = complex of Ligand recognized by chicken TLR2-1 : TLR1-2 heterodimer, TLR2-1 : TLR1-2 heteroodimer
Evidence (PubMed): 17614130, 17513760
Leads on, in another pathway, to: Activated TLR homo- or heterodimer recruits adaptors TIRAP(or MAL) and MyD88

Step 2. TLR2-1 :TLR1-1 binds to triacyl lipopeptide
Higuchi et al. (2008) and Keestra et al. (2007) demonstrated that chTLR2 subfamily members distinguish between their ligands by combinational events and combined expression of chTLR2 and chTLR1 isoforms is needed for TLR receptor function. Both groups studied the chTLR2 signaling by NF-kB reporter assay using human cells (HEK293 or HeLa 57A) transfected with chTLRs 1 or 2. Keestra et al. (2007) reported that only TLR2 type 2 was able to form functional heterodimer with TLR16 (TLR1 type 1). In contrast, Higuchi et al. (2008) showed on HEK293 cells that both isoforms of chTLR2 form functional TLR2 complexes with chTLR1 type 1 or 2.
Based on the data of those studies:
chTLR1 type 2 with either chTLR2 type 1 or 2 formed cooperative sensors of peptidoglycan (PGN), diacylated bacterial lypoproteins (BLP), macrophage-activating lipopeptide 2 kDa (Malp-2) and triacylated BLP
the combination of chTLR2-1 and chTLR1-1 recognized triacylated BLP and synthetic triacylated lipopeptide - Pam3.
chTLR2 -2 combined with chTLR1-1(TLR16) cooperatively responded to both diacylated and triacylated bacterial lypoproteins.
Inputs: Triacyl lipopeptide [extracellular region] + TLR2-1 : TLR1-1 heterodimer [plasma membrane]
Outputs: chicken TLR2-1 : TLR1-1 bound to its ligand [plasma membrane]
Where:
  TLR2-1 : TLR1-1 heterodimer = complex of TLR2-1, TLR1-1
  chicken TLR2-1 : TLR1-1 bound to its ligand = complex of TLR2-1 : TLR1-1 heterodimer, Triacyl lipopeptide
Evidence (PubMed): 17614130, 17513760
Leads on, in another pathway, to: Activated TLR homo- or heterodimer recruits adaptors TIRAP(or MAL) and MyD88

Participating genes (sub-pathways included) (47): CHUK, DUSP14, DUSP16, DUSP3, DUSP4, DUSP5, DUSP8, ENSGALP00000020155, JUN, LY96, MAP2K2, MAP2K4, MAP3K7, MAP3K7IP3, MAPK10, MAPK12, MAPK13, MAPK14, MAPK3, MAPK8, MAPK9, MAPKAPK2, MAPKAPK3, MKP1, MKP3, MYD88, NFKB1, NFKBIA, RCJMB04_15c17, RCJMB04_17b10, RCJMB04_18i8, RCJMB04_25f21, RCJMB04_29d24, RCJMB04_29g15, RCJMB04_8f10, RELA, RPS27A, TIRAP, TLR1, TLR15, TLR1Lb, TLR2-1, TLR4, TLR5, TRAF6, UBA52, UBB
Salmonella enterica subsp. enterica serovar Typhimurium str. LT2 genes: fliC, fljB

These steps make up the pathway: TLR2 subfamily cascade
Reactome R-GGA-517856; GO: toll-like receptor 2 signaling pathway (GO:0034134)

Parent pathway: Toll-like receptors (TLR) cascades
Sub-pathways:
- MyD88:TIRAP-dependent cascade initiated on plasma membrane

In chicken, TLR1 and 2 genes are individually duplicated to encode four different proteins of the TLR2 subfamily:
chTLR1 type 1 (TLR1-1, or TLR1LA, or TLR16)
chTLR1 type 2 (TLR1-2 or TLR1LB)
chTLR2 type 1(TLR2A or TLR2-1)
chTLR2 type 2 (TLR2B or TLR2-2)
. The TLR1 and TLR2 gene duplication events were estimated to have taken place about 147 and 65 million years ago respectively (Temperley ND et al. 2008).
Analyses of chicken genome revealed that all chTLR2 and chTLR1 isoforms are located on Chromosome 4 and are encoded by one exon, like human TLR2 and TLR1. The phylogenetic comparative analysis also showed that chTLR2 isoforms are two distinct genes (not splicing products of the same gene) and TLR2A and B are both orthologs of the single TLR2 of mammals (Temperley ND et al 2008, Cormican et al 2009). Although chicken TLR1 type 1 and 2 genes were reported by Yilmaz et al. (2004) to be highly similar to human TLR1 and TLR6 genes, further analysis revealed that chicken TLR1 and human TLR1/6/10 are not orthologs (Temperley ND et al 2008).
The functional profile of chicken TLR2 subfamily proteins is similar to human; members of TLR2 subfamily respond to lipoproteins through heterodimer formation.
Evidence (PubMed): 18241342, 15578175, 19539094